Reaction: N-Acetyl-D-erythro-sphingosine (MNXM168452) + ATP (MNXM3) = ADP (MNXM40333) + N-(acetyl)-sphing-4-enine-1-phosphate (MNXM739044)
Not balanced or not checked.
Compounds:
- N-Acetyl-D-erythro-sphingosine (MNXM168452; sabiorkM:28025)
- ATP (MNXM3; chebi:30616), C10H12N5O13P3, charge -4, SMILES NC1=NC=NC2=C1N=CN2[C@@H]1O[C@H](COP(=O)([O-])OP(=O)([O-])OP(=O)([O-])[O-])[C@@H](O)[C@H]1O
- ADP (MNXM40333; chebi:456216), C10H12N5O10P2, charge -3, SMILES NC1=NC=NC2=C1N=CN2[C@@H]1O[C@H](COP(=O)([O-])OP(=O)([O-])[O-])[C@@H](O)[C@H]1O
- N-(acetyl)-sphing-4-enine-1-phosphate (MNXM739044; chebi:85375), C20H38NO6P, charge -2, SMILES CCCCCCCCCCCCC/C=C/[C@@H](O)[C@H](COP(=O)([O-])[O-])NC(C)=O

The same reaction in each source database:
- SABIO-RK: ATP + N-Acetyl-D-erythro-sphingosine = ADP + N-Acetylsphingosine 1-phosphate

Names: ceramide kinase
EC numbers: 2.7.1.138 (ceramide kinase)
Source identifiers: SABIO-RK 12829
MetaNetX MNXR131527
